EC 1.1.1.193: 5-amino-6-(5-phosphoribosylamino)uracil reductase (BRENDA)
Reaction: 5-amino-6-(5-phospho-D-ribitylamino)uracil + NADP+ = 5-amino-6-(5-phospho-D-ribosylamino)uracil + NADPH + H+
Class: Oxidoreductases > Acting on the CH-OH group of donors > With NAD+ or NADP+ as acceptor
Synonyms: aminodioxyphosphoribosylaminopyrimidine reductase, HTP reductase, Rib7, RibD, RibG, riboflavin biosynthesis protein
BRENDA pathways: flavin biosynthesis
KEGG pathways: Biosynthesis of secondary metabolites; Riboflavin metabolism
MetaCyc pathways: flavin biosynthesis I (bacteria and plants); toxoflavin biosynthesis

Richter, G.; Fischer, M.; Krieger, C.; Eberhardt, S.; Luttgen, H.; Gerstenschläger, I.; Bacher, A. Biosynthesis of riboflavin: characterization of the bifunctional deaminase-reductase of Escherichia coli and Bacillus subtilis (1997), J. Bacteriol., 179, 2022-2028.
Organisms: Bacillus subtilis, Escherichia coli
Protein: ribD (P17618) (gene ribG or ribD) [Bacillus subtilis]; ribD (P25539) (gene ribD or ribG) [Escherichia coli]
Natural substrates and products: 5-amino-6-ribosylamino-2,4(1H,3H)-pyrimidinedione 5'-phosphate + NADPH + H+ -> 5-amino-6-ribitylamino-2,4(1H,3H)-pyrimidinedione 5'-phosphate + NADP+ [Bacillus subtilis, Escherichia coli]
Cofactors: NADH [Bacillus subtilis, Escherichia coli]; NADPH [Bacillus subtilis, Escherichia coli]
Metals and ions: Mg2+ [Bacillus subtilis, Escherichia coli]
Subunits: domain structure, overview [Bacillus subtilis, Escherichia coli]
pH optimum: 8 (assay at) [Bacillus subtilis, Escherichia coli]
Temperature optimum: 37 °C (assay at) [Bacillus subtilis, Escherichia coli]
Cloning: gene ribD, i.e. ribG, DNA and amino acid sequence determination and analysis, expression in Escherichia coli strain BL21(DE3) [Escherichia coli]; gene ribG, i.e. ribD, DNA and amino acid sequence determination and analysis, expression in Escherichia coli strain BL21(DE3) [Bacillus subtilis]
Purification: recombinant enzyme from Escherichia coli to homogeneity [Bacillus subtilis, Escherichia coli]
Names used: RibD [Escherichia coli]; RibG [Bacillus subtilis]

Burrows, R.B.; Brown, G.M. Presence in Escherichia coli of a deaminase and a reductase involved in biosynthesis of riboflavin (1978), J. Bacteriol., 136, 657-667.
Organisms: Escherichia coli, Escherichia coli B / ATCC 11303
Natural substrates and products: 5-amino-2,6-dioxy-4-(5'-phosphoribosylamino)pyrimidine + NADPH -> 5-amino-2,6-dioxy-4-(5'-phosphoribitylamino)pyrimidine + NADP+ (intermediate in the biosynthesis of riboflavin) [Escherichia coli, Escherichia coli B / ATCC 11303]
Cofactors: NADH (30% as effective as NADPH) [Escherichia coli]; NADPH [Escherichia coli]
KM: 0.005 mM for NADPH [Escherichia coli]
Source tissue: cell culture [Escherichia coli]
Molecular weight: 37000 Da (gel filtration) [Escherichia coli]
pH optimum: 7.5 [Escherichia coli]
Storage: -6°C, 50 mM Tris-HCl, pH 8.0, 1 month [Escherichia coli]
Purification: partial [Escherichia coli]

Grill, S.; Yamaguchi, H.; Wagner, H.; Zwahlen, L.; Kusch, U.; Mack, M. Identification and characterization of two Streptomyces davawensis riboflavin biosynthesis gene clusters (2007), Arch. Microbiol., 188, 377-387.
Organisms: Streptomyces davaonensis, Streptomyces davaonensis 768
Protein: Q2VCF5 (bifunctional enzyme; gene ribG) [Streptomyces davaonensis, Streptomyces davaonensis 768]
Natural substrates and products: 5-amino-6-ribosylamino-2,4(1H,3H)-pyrimidinedione 5'-phosphate + NADPH + H+ -> 5-amino-6-ribitylamino-2,4(1H,3H)-pyrimidinedione 5'-phosphate + NADP+ [Streptomyces davaonensis, Streptomyces davaonensis 768]; the enzyme is involved in riboflavin biosynthesis, overview [Streptomyces davaonensis, Streptomyces davaonensis 768]
Variants: a ribG mutant can be rescued by expression of ribB, overview [Streptomyces davaonensis]
Subunits: x * 22000, recombinant enzyme, SDS-PAGE [Streptomyces davaonensis]
Molecular weight: 22000 Da (x * 22000, recombinant enzyme, SDS-PAGE) [Streptomyces davaonensis]
Cloning: gene ribG, ribG forms an expression unit with ribY, a monofunctional GTP cyclohydrolase II, DNA and amino acid sequence determination and analysis, overexpression in Escherichia coli strain BL21(DE3) [Streptomyces davaonensis]

Dawson, A.; Trumper, P.; Chrysostomou, G.; Hunter, W.N. Structure of diaminohydroxyphosphoribosylaminopyrimidine deaminase/5-amino-6-(5-phosphoribosylamino)uracil reductase from Acinetobacter baumannii (2013), Acta Crystallogr. Sect. F, 69, 611-617.
Organisms: Acinetobacter baumannii
Protein: ribD (D0CB74) (putative)
Subunits: dimer (2 * 42038, calculated, 2 * 40000, SDS-PAGE, tagged recombinant protein)
Molecular weight: 40000 Da (2 * 42038, calculated, 2 * 40000, SDS-PAGE, tagged recombinant protein); 42038 Da (2 * 42038, calculated, 2 * 40000, SDS-PAGE, tagged recombinant protein); 58000 Da (gel filtration)
Crystal structure: orthorhombic and tetragonal crystal forms at 2.2 and 2.0 A resolution
Names used: RibD; riboflavin biosynthesis protein

Chen, S.; Yen, T.; Chang, T.; Liaw, S. Evolution of archaeal Rib7 and eubacterial RibG reductases in riboflavin biosynthesis Substrate specificity and cofactor preference (2018), Biochem. Biophys. Res. Commun., 503, 195-201 .
Organisms: Bacillus subtilis, Methanosarcina mazei
Cofactors: NADPH [Methanosarcina mazei]
Variants: D33A (the mutant shows 0.1-0.6% activity compared to the wild type enzyme) [Methanosarcina mazei]; D33K (inactive) [Methanosarcina mazei]; D33N (inactive) [Methanosarcina mazei]; D57N (the mutant shows 0.1-0.6% activity compared to the wild type enzyme) [Methanosarcina mazei]; E156Q (inactive) [Methanosarcina mazei]; K151A (inactive) [Bacillus subtilis]; K151D (inactive) [Bacillus subtilis]; K151E (inactive) [Bacillus subtilis]; N9A (the mutant shows 0.1-0.6% activity compared to the wild type enzyme) [Methanosarcina mazei]; R91A (the mutation eliminates the endogenous NADPH binding and switches preference of the enzyme to NADH) [Methanosarcina mazei]; S29A (the mutant shows 0.1-0.6% activity compared to the wild type enzyme) [Methanosarcina mazei]; S88E (the mutation eliminates the endogenous NADPH binding and switches preference of the enzyme to NADH) [Methanosarcina mazei]
Names used: Rib7 [Methanosarcina mazei]; RibG [Bacillus subtilis]